EC 2.7.7.27: glucose-1-phosphate adenylyltransferase (BRENDA) (part 10 of 15)
Reaction: ATP + alpha-D-glucose 1-phosphate = diphosphate + ADP-glucose

Protein in Anabaena sp.: PCC 7120, cyanobacterium [Iglesias 1991, Charng 1992, Gomez-Casati 2000]; glgC (P30521) [Zabawinski 2001, Crevillen 2003, Salamone 2000]; studied in [Gomez Casati 2000, Meyer 1999, Ko 1996]; chimeric enzyme containing N-terminus of Solanum tuberosum enzyme small subunit and C-terminus of Anabaena sp. small subunit and the inverse chimera [Iglesias 2006]
Natural substrates and products in Anabaena sp.: ATP + alpha-D-glucose 1-phosphate -> diphosphate + ADP-glucose (one of the main regulatory steps in starch biosynthesis in plants) [Gomez-Casati 2000]; ATP + alpha-D-glucose 1-phosphate -> diphosphate + ADP-glucose (major regulated step in the bacterial glycogen biosynthesis pathway) [Gomez-Casati 2000]; ATP + alpha-D-glucose 1-phosphate -> diphosphate + ADP-glucose [Zabawinski 2001]
Substrates and products in Anabaena sp.: ATP + alpha-D-glucose 1-phosphate -> diphosphate + ADP-glucose [Iglesias 1991, Charng 1992, Crevillen 2003, Salamone 2000, Gomez Casati 2000, Meyer 1999]; ATP + alpha-D-glucose 1-phosphate <=> diphosphate + ADP-glucose [Gomez-Casati 2000, Ko 1996]
Metals and ions in Anabaena sp.: Mg2+ (requirement) [Iglesias 1991, Meyer 1999, Ko 1996]; Mg2+ [Gomez-Casati 2000]
Activators (+) in Anabaena sp.: 2,3-diphosphoglycerate (no activation) [Iglesias 1991]; 2-phospho-D-glycerate (activation) [Iglesias 1991]; 2-phospho-D-glycerate (no activation) [Iglesias 1991]; 3-phosphoglycerate (allosteric activation) [Iglesias 1991]; 3-phosphoglycerate (kinetics) [Iglesias 1991]; ADP (no activation) [Iglesias 1991]; AMP (no activation) [Iglesias 1991]; D-fructose 1,6-bisphosphate (slight activation) [Iglesias 1991]; D-fructose 6-phosphate (activation) [Iglesias 1991]; D-fructose 6-phosphate (slight activation) [Iglesias 1991]; D-Glucose 1,6-bisphosphate (no activation) [Iglesias 1991]; dihydroxyacetone phosphate (no activation) [Iglesias 1991]; glyceraldehyde 3-phosphate (slight activation) [Iglesias 1991]; phosphoenolpyruvate (activation) [Iglesias 1991]; phosphoenolpyruvate (slight activation) [Iglesias 1991]; pyridoxal 5'-phosphate (activation) [Iglesias 1991]; pyruvate (not) [Iglesias 1991]; 3-phosphoglycerate [Charng 1992, Ko 1996]; 3-phosphoglycerate (kinetic study at different temperatures) [Gomez-Casati 2000]; 3-phosphoglycerate the polyethylene glycerol induced molecular crowding increases the sensitivity of enzyme to the cross-talk between 3-phosphoglycerate and phosphate, the ultrasensitive behaviour is correlated with intramolecular conformational changes induced in the tertiary structure of the homotetrameric enzyme [Gomez Casati 2000]; D-fructose 1,6-bisphosphate [Meyer 1999, Ko 1996]; D-fructose 6-phosphate [Meyer 1999, Ko 1996]
Inhibitors (-) in Anabaena sp.: ADP (not) [Iglesias 1991]; AMP (not) [Iglesias 1991]; Phenylglyoxal (in the presence of 3-phosphoglycerate) [Iglesias 1991]; phosphate [Iglesias 1991, Meyer 1999, Ko 1996]; Rabbit antiserum raised against spinach enzyme (not antiserum against E. coli enzyme) [Iglesias 1991]; phosphate (effect of temperature on the activity of enzyme in the presence of phosphate) [Gomez-Casati 2000]; phosphate the inhibitory action of phosphate interferes with the activating role exerted by 3-phosphoglycerate, a 2fold higher positive cooperation is induced by allosteric inhibitor in crowded medium in comparison to the aqueous condition [Gomez Casati 2000]
Ki in Anabaena sp.: 0.044 mM for phosphate (pH 7.0, 37°C, in absence of 3-phosphoglycerate) [Iglesias 1991]; 0.46 mM for phosphate (pH 7.0, 37°C, in presence of 2.5 mM 3-phosphoglycerate) [Iglesias 1991]; 0.18 mM for phosphate (pH 7.5, 30°C, in the absence of 3-phosphoglycerate) [Gomez-Casati 2000]; 1.5 mM for phosphate (pH 7.5, 5°C, in the absence of 3-phosphoglycerate) [Gomez-Casati 2000]
KM in Anabaena sp.: 0.13 mM for alpha-D-glucose 1-phosphate (pH 7.0, 37°C, kinetic study) [Iglesias 1991]; 1.55 mM for ATP (pH 7.0, 37°C, kinetic study) [Iglesias 1991]; 0.11 mM for ATP (pH 7.5, 5°C, kinetic study) [Gomez-Casati 2000]; 0.17 mM for alpha-D-glucose 1-phosphate (pH 7.5, 30°C, kinetic study) [Gomez-Casati 2000]; 0.55 mM for alpha-D-glucose 1-phosphate (pH 7.5, 5°C, kinetic study) [Gomez-Casati 2000]; 0.61 mM for ATP (pH 7.5, 30°C, kinetic study) [Gomez-Casati 2000]
Specific activity in Anabaena sp.: 111 µmol/min/mg [Iglesias 1991]
Variants in Anabaena sp.: chimeric enzyme containing N-terminus of Solanum tuberosum enzyme small subunit and C-terminus of Anabaena sp. small subunit and the inverse chimera. The N-terminus determines stability and regulatory redox-dependent properties. The interaction between the putative N- and C-domains determines the affinity for 3-phosphoglycerate [Iglesias 2006]
Subunits in Anabaena sp.: homotetramer [Iglesias 1991, Ko 1996]; homotetramer (4 * 50000, SDS-PAGE) [Charng 1992]; homotetramer (4 * 48347, calculated from nucleotide sequence) [Charng 1992]; chimeric enzyme containing N-terminus of Solanum tuberosum enzyme small subunit and C-terminus of Anabaena sp. small subunit and the inverse chimera. The N-terminus determines stability and regulatory redox-dependent properties. The interaction between the putative N- and C-domains determines the affinity for 3-phosphoglycerate. The large subunit functions mainly in modulating regulation of the enzyme by coordinate action of 3-phosphoglycerate and phosphate [Iglesias 2006]
Molecular weight in Anabaena sp.: 225000 Da (gel filtration) [Iglesias 1991]; rice endosperm small subunit or maize endosperm large subunit [Charng 1992]; amino acid composition and comparison [Charng 1992, Zabawinski 2001, Crevillen 2003, Salamone 2000, Meyer 1999, Ko 1996]; 48347 Da (4 * 48347, calculated from nucleotide sequence) [Charng 1992]; 50000 Da (4 * 50000, SDS-PAGE) [Charng 1992]; 200000 gel filtration [Gomez Casati 2000]
Temperature optimum in Anabaena sp.: 37-40 °C (in absence of phosphate) [Gomez-Casati 2000]; 42-45 °C (in presence of phosphate or in presence of 3-phosphoglycerate) [Gomez-Casati 2000]
Thermal stability in Anabaena sp.: the Arrhenius plots of the data of enzyme assayed in the temperature range 0-40°C exhibit a transition temperature in the range 9-12°C and suggest that the enzyme undergoes conformational changes at different temperatures [Gomez-Casati 2000]; 40 °C (the enzyme is unstable at temperatures higher than 40°C in the absence of allosteric activators) [Gomez-Casati 2000]; 48 °C (half-life: 68 s, irreversible thermal inactivation at 48°C and above, inactivation is temperature- and time-dependendent) [Gomez-Casati 2000]; 54 °C (half-life: 41 s) [Gomez-Casati 2000]; 60 °C (half-life: 25 s, comparison of effect of different metabolites on the thermal inactivation of enzyme) [Gomez-Casati 2000]
Cloning in Anabaena sp.: cloned and expressed in Escherichia coli B mutant strain AC70R1-504 [Charng 1992]; expression in Escherichia coli AC70R1-504 [Gomez Casati 2000]
Purification in Anabaena sp.: to near homogeneity [Iglesias 1991]; recombinant enzyme [Gomez Casati 2000]
KM (mM) in Anabaena sp.: comparison of Km of alpha-D-glucose 1-phosphate at different ATP concentrations, at two levels of 3-phosphoglycerate and in aqueous or by polyethylenglycol crowded medium, comparison of Km of ATP at different alpha-D-glucose 1-phosphate concentrations, at two levels of 3-phosphoglycerate and in aqueous or by polyethylenglycol crowded medium [Gomez Casati 2000]
Organism in Anabaena sp.: PCC 7120, cyanobacterium [Gomez Casati 2000]

Protein in Synechocystis sp.: PCC 6803, cyanobacterium [Iglesias 1991]; glgC (P52415) (PCC 6803, cyanobacterium) [Kakefuda 1992]; 6308, Cyanobacterium [Preiss 1978]; glgC (P52415) [Zabawinski 2001, Crevillen 2003, Salamone 2000]; PCC 6803 [Ballicora 2004]
Natural substrates and products in Synechocystis sp.: ATP + alpha-D-glucose 1-phosphate <=> diphosphate + ADP-glucose (first unique reaction in synthesis of alpha-1,4-glucosidic linkage) [Preiss 1978]; ATP + alpha-D-glucose 1-phosphate <=> diphosphate + ADP-glucose (one of the main regulatory steps in starch biosynthesis in plants) [Preiss 1978]; ATP + alpha-D-glucose 1-phosphate <=> diphosphate + ADP-glucose (major regulated step in the bacterial glycogen biosynthesis pathway) [Preiss 1978]; ATP + alpha-D-glucose 1-phosphate -> diphosphate + ADP-glucose [Zabawinski 2001]; ATP + alpha-D-glucose 1-phosphate -> diphosphate + ADP-glucose (first committed step in synthesis of ADP-glucose) [Ballicora 2004]
Substrates and products in Synechocystis sp.: ATP + alpha-D-glucose 1-phosphate -> diphosphate + ADP-glucose [Iglesias 1991, Kakefuda 1992, Crevillen 2003, Salamone 2000, Ballicora 2004]; ATP + alpha-D-glucose 1-phosphate <=> diphosphate + ADP-glucose [Preiss 1978]
Metals and ions in Synechocystis sp.: Mg2+ (requirement) [Iglesias 1991, Preiss 1978]
Activators (+) in Synechocystis sp.: 2,3-diphosphoglycerate (no activation) [Iglesias 1991]; 2-phospho-D-glycerate (activation) [Iglesias 1991]; 2-phospho-D-glycerate (no activation) [Iglesias 1991]; 3-phosphoglycerate (allosteric activation) [Iglesias 1991]; 3-phosphoglycerate (kinetics) [Iglesias 1991]; ADP (no activation) [Iglesias 1991]; AMP (no activation) [Iglesias 1991]; D-fructose 1,6-bisphosphate (slight activation) [Iglesias 1991]; D-fructose 6-phosphate (activation) [Iglesias 1991, Preiss 1978]; D-fructose 6-phosphate (slight activation) [Iglesias 1991]; D-Glucose 1,6-bisphosphate (no activation) [Iglesias 1991]; dihydroxyacetone phosphate (no activation) [Iglesias 1991]; glyceraldehyde 3-phosphate (slight activation) [Iglesias 1991]; phosphoenolpyruvate (activation) [Iglesias 1991, Preiss 1978]; phosphoenolpyruvate (slight activation) [Iglesias 1991]; pyridoxal 5'-phosphate (activation) [Iglesias 1991, Preiss 1978]; pyruvate (not) [Iglesias 1991]; 1,6-Hexanediol bisphosphate (activation) [Preiss 1978]; 2-keto-3-deoxy phosphogluconate (activation) [Preiss 1978]; 2-oxobutyrate (slight activation, pyruvate analog) [Preiss 1978]; 3-phosphoglycerate (activation) [Preiss 1978]; 3-phosphoglycerate (pH-dependent) [Preiss 1978]; D-fructose 1,6-bisphosphate (allosteric activator) [Preiss 1978]; D-ribose 5-phosphate (D-fructose 6-phosphate analog) [Preiss 1978]; deoxyribose 5-phosphate (activation, D-fructose 6-phosphate analog) [Preiss 1978]; glyceraldehyde 3-phosphate [Preiss 1978]; Hydroxypyruvate (slight activation, pyruvate analog) [Preiss 1978]; NADPH [Preiss 1978]; pyridoxal 5'-phosphate (allosteric activator) [Preiss 1978]; sedoheptulose 1,7-diphosphate (activation) [Preiss 1978]; 3-phosphoglycerate [Ballicora 2004]
Inhibitors (-) in Synechocystis sp.: ADP (not) [Iglesias 1991]; AMP (not) [Iglesias 1991]; Phenylglyoxal (in the presence of 3-phosphoglycerate) [Iglesias 1991]; phosphate [Iglesias 1991, Ballicora 2004]; Rabbit antiserum raised against spinach enzyme (not antiserum against E. coli enzyme) [Iglesias 1991]; ADP (allosteric inhibitor; not) [Preiss 1978]; AMP (allosteric inhibitor; kinetics; not) [Preiss 1978]; phosphate (allosteric inhibitor; kinetics; plants, algae, cyanobacteriae) [Preiss 1978]; phosphoenolpyruvate [Preiss 1978]; trehalose phosphate [Preiss 1978]
Ki in Synechocystis sp.: 0.095 mM for phosphate (pH 7.0, 37°C, in absence of 3-phosphoglycerate) [Iglesias 1991]; 0.57 mM for phosphate (pH 7.0, 37°C, in presence of 2.5 mM 3-phosphoglycerate) [Iglesias 1991]
KM in Synechocystis sp.: 0.18 mM for alpha-D-glucose 1-phosphate (pH 7.0, 37°C, kinetic study) [Iglesias 1991]; 3.2 mM for ATP (pH 7.0, 37°C, kinetic study) [Iglesias 1991]; kinetic study [Preiss 1978]; effect of activators on substrate kinetic parameters of bacterial enzymes [Preiss 1978]
Specific activity in Synechocystis sp.: 134 µmol/min/mg [Iglesias 1991]
Source tissue in Synechocystis sp.: endosperm [Preiss 1978]; leaf [Preiss 1978]
Subunits in Synechocystis sp.: homotetramer (4 * 53000, SDS-PAGE) [Iglesias 1991]; homotetramer (4 * 48180, deduced from nucleotide sequence) [Kakefuda 1992]; tetramer (4 * alpha) [Ballicora 2004]
Molecular weight in Synechocystis sp.: 53000 Da (4 * 53000, SDS-PAGE) [Iglesias 1991]; 216000 Da (gel filtration) [Iglesias 1991]; 48180 Da (4 * 48180, deduced from nucleotide sequence) [Kakefuda 1992]; amino acid composition and comparison [Zabawinski 2001, Crevillen 2003, Salamone 2000]
Purification in Synechocystis sp.: to near homogeneity [Iglesias 1991]
Names used in Synechocystis sp.: ADP-glucose pyrophosphorylase [Ballicora 2004]; ADPGlc PPase [Ballicora 2004]

Protein in Aeromonas hydrophila: studied in [Yung 1984, Preiss 1978]
Natural substrates and products in Aeromonas hydrophila: ATP + alpha-D-glucose 1-phosphate <=> diphosphate + ADP-glucose (major regulated step in the bacterial glycogen biosynthesis pathway) [Yung 1984, Preiss 1978]; ATP + alpha-D-glucose 1-phosphate <=> diphosphate + ADP-glucose (first unique reaction in synthesis of alpha-1,4-glucosidic linkage) [Preiss 1978]; ATP + alpha-D-glucose 1-phosphate <=> diphosphate + ADP-glucose (one of the main regulatory steps in starch biosynthesis in plants) [Preiss 1978]
Substrates and products in Aeromonas hydrophila: ATP + alpha-D-glucose 1-phosphate <=> diphosphate + ADP-glucose (specific for ATP) [Yung 1984]; ATP + alpha-D-glucose 1-phosphate <=> diphosphate + ADP-glucose (not: ITP) [Yung 1984]; ATP + alpha-D-glucose 1-phosphate <=> diphosphate + ADP-glucose (no substrate are GTP, dATP, CTP) [Yung 1984]; ATP + alpha-D-glucose 1-phosphate <=> diphosphate + ADP-glucose (not: dTTP, XTP) [Yung 1984]; ATP + alpha-D-glucose 1-phosphate <=> diphosphate + ADP-glucose [Preiss 1978]
Metals and ions in Aeromonas hydrophila: Mg2+ (requirement) [Preiss 1978]
Activators (+) in Aeromonas hydrophila: 1,6-Hexanediol bisphosphate (activation) [Yung 1984, Preiss 1978]; 2-phospho-D-glycerate (no activation) [Yung 1984]; 3-phosphoglycerate (activation) [Yung 1984, Preiss 1978]; 3-phosphoglycerate (no activation) [Yung 1984]; ADP (no activation) [Yung 1984]; AMP (no activation) [Yung 1984]; D-fructose 1,6-bisphosphate [Yung 1984]; D-Fructose 1-phosphate (activation, less effective than D-fructose 6-phosphate) [Yung 1984]; D-fructose 6-phosphate (activation) [Yung 1984, Preiss 1978]; D-fructose 6-phosphate (most effective allosteric activator of aeromonad enzyme) [Yung 1984]; D-glucose 6-phosphate (no activation) [Yung 1984]; D-mannose 6-phosphate (activation, less effective than D-fructose 6-phosphate) [Yung 1984]; dihydroxyacetone phosphate (no activation) [Yung 1984]; no activation of Enterobacter hafniae or Aeromonas hydrophila enzyme by NADH, pyruvate, NAD+, NADP+, phosphate, erythrose 4-phosphate, malate, cAMP [Yung 1984]; NADPH (activation) [Yung 1984, Preiss 1978]; NADPH (no activation) [Yung 1984, Preiss 1978]; phosphoenolpyruvate (activation) [Yung 1984, Preiss 1978]; pyridoxal 5'-phosphate (activation) [Yung 1984, Preiss 1978]; sedoheptulose 1,7-diphosphate (activation) [Yung 1984, Preiss 1978]; 2-keto-3-deoxy phosphogluconate (activation) [Preiss 1978]; 2-oxobutyrate (slight activation, pyruvate analog) [Preiss 1978]; 3-phosphoglycerate (pH-dependent) [Preiss 1978]; D-fructose 1,6-bisphosphate (allosteric activator) [Preiss 1978]; D-ribose 5-phosphate (D-fructose 6-phosphate analog) [Preiss 1978]; deoxyribose 5-phosphate (activation, D-fructose 6-phosphate analog) [Preiss 1978]; glyceraldehyde 3-phosphate [Preiss 1978]; Hydroxypyruvate (slight activation, pyruvate analog) [Preiss 1978]; pyridoxal 5'-phosphate (allosteric activator) [Preiss 1978]; pyridoxal 5'-phosphate (no activation) [Preiss 1978]
Inhibitors (-) in Aeromonas hydrophila: ADP (most effective, fructose 6-phosphate or fructose 1,6-bisphosphate partially reverses) [Yung 1984]; AMP (not) [Yung 1984]; phosphate [Yung 1984]; ADP (allosteric inhibitor; most effective inhibitor; not) [Preiss 1978]; AMP (allosteric inhibitor; kinetics; not) [Preiss 1978]; phosphate (allosteric inhibitor; kinetics) [Preiss 1978]; phosphoenolpyruvate [Preiss 1978]; trehalose phosphate [Preiss 1978]
Ki in Aeromonas hydrophila: 1.7 mM for ADP (pH 8.0, 37°C, in presence of fructose 1,6-bisphosphate) [Yung 1984]; 2 mM for ADP (pH 8.0, 37°C, in presence of fructose 6-phosphate) [Yung 1984]; 2.9 mM for ADP (pH 8.0, 37°C) [Yung 1984]; 3.8 mM for ADP (in absence of fructose 6-phosphate) [Preiss 1978]; 5 mM for ADP (in presence of 0.5 mM fructose 6-phosphate) [Preiss 1978]
KM in Aeromonas hydrophila: 0.15 mM for ATP (pH 8.0, 37°C) [Yung 1984]; 30 mM for alpha-D-glucose 1-phosphate (pH 8.0, 37°C) [Yung 1984]; kinetic study [Preiss 1978]; effect of activators on substrate kinetic parameters of bacterial enzymes [Preiss 1978]
Specific activity in Aeromonas hydrophila: 28.2 µmol/min/mg [Yung 1984]; 0.014 µmol/min/mg [Preiss 1978]; 0.066 µmol/min/mg [Preiss 1978]
Source tissue in Aeromonas hydrophila: endosperm [Preiss 1978]; leaf [Preiss 1978]
Molecular weight in Aeromonas hydrophila: 200000 Da (sucrose density gradient method) [Yung 1984]
pH optimum in Aeromonas hydrophila: 7 (ADP-glucose synthesis, HEPES buffer) [Yung 1984]; 8 (bicine buffer) [Yung 1984]; 8 [Preiss 1978]
Purification in Aeromonas hydrophila: partial [Yung 1984, Preiss 1978]

Protein in Rhodocyclus tenuis: studied in [Yung 1982, Preiss 1982, Yung 1981, Preiss 1978, Ballicora 2004]
Natural substrates and products in Rhodocyclus tenuis: ATP + alpha-D-glucose 1-phosphate <=> diphosphate + ADP-glucose (first unique reaction in synthesis of alpha-1,4-glucosidic linkage) [Preiss 1978]; ATP + alpha-D-glucose 1-phosphate <=> diphosphate + ADP-glucose (one of the main regulatory steps in starch biosynthesis in plants) [Preiss 1978]; ATP + alpha-D-glucose 1-phosphate <=> diphosphate + ADP-glucose (major regulated step in the bacterial glycogen biosynthesis pathway) [Preiss 1978]; ATP + alpha-D-glucose 1-phosphate -> diphosphate + ADP-glucose (first committed step in synthesis of ADP-glucose) [Ballicora 2004]
Substrates and products in Rhodocyclus tenuis: ATP + alpha-D-glucose 1-phosphate <=> diphosphate + ADP-glucose [Yung 1982, Preiss 1982, Yung 1981, Preiss 1978]; ATP + alpha-D-glucose 1-phosphate -> diphosphate + ADP-glucose [Ballicora 2004]
Metals and ions in Rhodocyclus tenuis: Mg2+ (requirement) [Yung 1982, Preiss 1982, Yung 1981, Preiss 1978]
Activators (+) in Rhodocyclus tenuis: D-fructose 6-phosphate (activation) [Yung 1982, Preiss 1978]; 1,6-Hexanediol bisphosphate (activation) [Preiss 1978]; 2-keto-3-deoxy phosphogluconate (activation) [Preiss 1978]; 2-oxobutyrate (slight activation, pyruvate analog) [Preiss 1978]; 3-phosphoglycerate (activation) [Preiss 1978]; 3-phosphoglycerate (pH-dependent) [Preiss 1978]; D-fructose 1,6-bisphosphate (allosteric activator) [Preiss 1978]; D-ribose 5-phosphate (D-fructose 6-phosphate analog) [Preiss 1978]; deoxyribose 5-phosphate (activation, D-fructose 6-phosphate analog) [Preiss 1978]; glyceraldehyde 3-phosphate [Preiss 1978]; Hydroxypyruvate (slight activation, pyruvate analog) [Preiss 1978]; NADPH [Preiss 1978]; phosphoenolpyruvate (activation) [Preiss 1978]; pyridoxal 5'-phosphate (activation) [Preiss 1978]; pyridoxal 5'-phosphate (allosteric activator) [Preiss 1978]; pyruvate (activation, kinetics) [Preiss 1978]; sedoheptulose 1,7-diphosphate (activation) [Preiss 1978]; pyruvate [Ballicora 2004]
Inhibitors (-) in Rhodocyclus tenuis: ADP (allosteric inhibitor; not) [Preiss 1978]; AMP (allosteric inhibitor; kinetics; not; pyruvate modulates the sensitivity of enzyme to AMP inhibition) [Preiss 1978]; phosphate (allosteric inhibitor; kinetics) [Preiss 1978]; phosphoenolpyruvate [Preiss 1978]; trehalose phosphate [Preiss 1978]
Ki in Rhodocyclus tenuis: 0.062 mM for AMP (in absence of pyruvate) [Preiss 1978]; 0.26 mM for AMP (in presence of 0.05 mM pyruvate) [Preiss 1978]; 2.5 mM for AMP (in presence of 1 mM pyruvate) [Preiss 1978]
KM in Rhodocyclus tenuis: kinetic study [Preiss 1978]; effect of activators on substrate kinetic parameters of bacterial enzymes [Preiss 1978]
Specific activity in Rhodocyclus tenuis: 114 µmol/min/mg [Yung 1981]
Source tissue in Rhodocyclus tenuis: endosperm [Preiss 1978]; leaf [Preiss 1978]
Subunits in Rhodocyclus tenuis: homotetramer [Yung 1982, Preiss 1982, Preiss 1978, Ballicora 2004]; homotetramer (4 * 51000, SDS-PAGE) [Yung 1981]
Molecular weight in Rhodocyclus tenuis: N-terminal sequence and comparison [Yung 1982, Preiss 1982, Yung 1981]; amino acid composition and comparison [Yung 1982, Preiss 1982, Yung 1981, Preiss 1978]; 51000 Da (4 * 51000, SDS-PAGE) [Yung 1981]; 215000 Da (sucrose density gradient centrifugation) [Yung 1981]
Thermal stability in Rhodocyclus tenuis: 25 °C (4 days, stable in the presence of 30 mM potassium phosphate, pH 7) [Yung 1981]; 37 °C (4 days, stable in the presence of 30 mM potassium phosphate, pH 7) [Yung 1981]
Stability in Rhodocyclus tenuis: no reducing reagent required during purification [Yung 1981]; phosphate stabilizes [Yung 1981]
Storage in Rhodocyclus tenuis: 0°C, in 30 mM potassium phosphate buffer, pH 7, 4 days [Yung 1981]; 4°C, 30-50% loss of activity overnight [Yung 1981]
Purification in Rhodocyclus tenuis: partial [Preiss 1978]
Names used in Rhodocyclus tenuis: ADP-glucose pyrophosphorylase [Ballicora 2004]; ADPGlc PPase [Ballicora 2004]

Protein in Rhodospirillum rubrum: studied in [Yung 1982, Yung 1981, Preiss 1978, Ko 1996, Ballicora 2004]; ICPB 2204 [Preiss 1982]
Reaction and mechanism in Rhodospirillum rubrum: ATP + alpha-D-glucose 1-phosphate = diphosphate + ADP-alpha-D-glucose (mechanism) [Preiss 1978]
Natural substrates and products in Rhodospirillum rubrum: ATP + alpha-D-glucose 1-phosphate <=> diphosphate + ADP-glucose (first unique reaction in synthesis of alpha-1,4-glucosidic linkage) [Preiss 1978]; ATP + alpha-D-glucose 1-phosphate <=> diphosphate + ADP-glucose (one of the main regulatory steps in starch biosynthesis in plants) [Preiss 1978]; ATP + alpha-D-glucose 1-phosphate <=> diphosphate + ADP-glucose (major regulated step in the bacterial glycogen biosynthesis pathway) [Preiss 1978]; ATP + alpha-D-glucose 1-phosphate -> diphosphate + ADP-glucose (first committed step in synthesis of ADP-glucose) [Ballicora 2004]
Substrates and products in Rhodospirillum rubrum: ATP + alpha-D-glucose 1-phosphate <=> diphosphate + ADP-glucose [Yung 1982, Preiss 1982, Yung 1981, Preiss 1978, Ko 1996]; ATP + alpha-D-glucose 1-phosphate -> diphosphate + ADP-glucose [Ballicora 2004]
Metals and ions in Rhodospirillum rubrum: Mg2+ (requirement) [Yung 1982, Preiss 1982, Yung 1981, Preiss 1978, Ko 1996]
Activators (+) in Rhodospirillum rubrum: D-fructose 6-phosphate (activation) [Yung 1982, Preiss 1978]; Sodium oxamate (activation, structural analog of pyruvate) [Preiss 1982]; 1,6-Hexanediol bisphosphate (activation) [Preiss 1978]; 2-keto-3-deoxy phosphogluconate (activation) [Preiss 1978]; 2-oxobutyrate (slight activation, pyruvate analog) [Preiss 1978]; 3-phosphoglycerate (activation) [Preiss 1978]; 3-phosphoglycerate (pH-dependent) [Preiss 1978]; D-fructose 1,6-bisphosphate (allosteric activator) [Preiss 1978]; D-ribose 5-phosphate (D-fructose 6-phosphate analog) [Preiss 1978]; deoxyribose 5-phosphate (activation, D-fructose 6-phosphate analog) [Preiss 1978]; glyceraldehyde 3-phosphate [Preiss 1978]; Hydroxypyruvate (slight activation, pyruvate analog) [Preiss 1978]; NADPH [Preiss 1978]; phosphoenolpyruvate (activation) [Preiss 1978]; pyridoxal 5'-phosphate (activation) [Preiss 1978]; pyridoxal 5'-phosphate (allosteric activator) [Preiss 1978]; pyruvate (activation, kinetics) [Preiss 1978]; sedoheptulose 1,7-diphosphate (activation) [Preiss 1978]; 3-phosphoglycerate [Ko 1996]; D-fructose 1,6-bisphosphate [Ko 1996]; D-fructose 6-phosphate [Ko 1996]; pyruvate [Ballicora 2004]
Inhibitors (-) in Rhodospirillum rubrum: ADP (allosteric inhibitor; not) [Preiss 1978]; AMP (allosteric inhibitor; kinetics; not) [Preiss 1978]; phosphate (allosteric inhibitor; kinetics) [Preiss 1978]; phosphoenolpyruvate [Preiss 1978]; trehalose phosphate [Preiss 1978]; ADP [Ko 1996]; AMP [Ko 1996]; phosphate [Ko 1996]
KM in Rhodospirillum rubrum: kinetic study [Preiss 1978]; effect of activators on substrate kinetic parameters of bacterial enzymes [Preiss 1978]
Specific activity in Rhodospirillum rubrum: 64 µmol/min/mg [Preiss 1982]
Source tissue in Rhodospirillum rubrum: endosperm [Preiss 1978]; leaf [Preiss 1978]
Subunits in Rhodospirillum rubrum: homotetramer [Yung 1982, Yung 1981, Ko 1996, Ballicora 2004]; homotetramer (4 * 50000, SDS-PAGE) [Preiss 1982, Preiss 1978]
Molecular weight in Rhodospirillum rubrum: N-terminal sequence and comparison [Yung 1982, Preiss 1982, Yung 1981]; amino acid composition and comparison [Yung 1982, Preiss 1982, Yung 1981, Preiss 1978, Ko 1996]; 50000 Da (4 * 50000, SDS-PAGE) [Preiss 1982, Preiss 1978]; 200000 Da (sucrose density gradient centrifugation) [Preiss 1982]
Purification in Rhodospirillum rubrum: affinity chromatography [Preiss 1982, Preiss 1978]
Names used in Rhodospirillum rubrum: ADP-glucose pyrophosphorylase [Ballicora 2004]; ADPGlc PPase [Ballicora 2004]

Protein in Mycolicibacterium smegmatis: studied in [Lapp 1972, Preiss 1978]
Natural substrates and products in Mycolicibacterium smegmatis: ATP + alpha-D-glucose 1-phosphate <=> diphosphate + ADP-glucose (first unique reaction in synthesis of alpha-1,4-glucosidic linkage) [Preiss 1978]; ATP + alpha-D-glucose 1-phosphate <=> diphosphate + ADP-glucose (one of the main regulatory steps in starch biosynthesis in plants) [Preiss 1978]; ATP + alpha-D-glucose 1-phosphate <=> diphosphate + ADP-glucose (major regulated step in the bacterial glycogen biosynthesis pathway) [Preiss 1978]
Substrates and products in Mycolicibacterium smegmatis: ATP + alpha-D-glucose 1-phosphate <=> diphosphate + ADP-glucose (specific for ATP) [Lapp 1972]; ATP + alpha-D-glucose 1-phosphate <=> diphosphate + ADP-glucose (no substrate is UTP) [Lapp 1972]; GTP + alpha-D-glucose 1-phosphate -> diphosphate + GDP-glucose (can somewhat replace ATP) [Lapp 1972]; ATP + alpha-D-glucose 1-phosphate <=> diphosphate + ADP-glucose (specific for ADP-glucose in the reverse direction) [Preiss 1978]
Metals and ions in Mycolicibacterium smegmatis: Mg2+ (requirement) [Lapp 1972, Preiss 1978]
Activators (+) in Mycolicibacterium smegmatis: D-fructose 1,6-bisphosphate [Lapp 1972]; D-fructose 6-phosphate (activation) [Lapp 1972, Preiss 1978]; phosphoenolpyruvate (activation) [Lapp 1972, Preiss 1978]; 1,6-Hexanediol bisphosphate (activation) [Preiss 1978]; 2-keto-3-deoxy phosphogluconate (activation) [Preiss 1978]; 2-oxobutyrate (slight activation, pyruvate analog) [Preiss 1978]; 3-phosphoglycerate (activation) [Preiss 1978]; 3-phosphoglycerate (pH-dependent) [Preiss 1978]; D-fructose 1,6-bisphosphate (allosteric activator) [Preiss 1978]; D-ribose 5-phosphate (D-fructose 6-phosphate analog) [Preiss 1978]; deoxyribose 5-phosphate (activation, D-fructose 6-phosphate analog) [Preiss 1978]; glyceraldehyde 3-phosphate [Preiss 1978]; Hydroxypyruvate (slight activation, pyruvate analog) [Preiss 1978]; NADPH [Preiss 1978]; pyridoxal 5'-phosphate (activation) [Preiss 1978]; pyridoxal 5'-phosphate (allosteric activator) [Preiss 1978]; sedoheptulose 1,7-diphosphate (activation) [Preiss 1978]
Inhibitors (-) in Mycolicibacterium smegmatis: ATP (at high concentrations, Mg2+ does not reverse) [Lapp 1972]; D-glucose 6-phosphate [Lapp 1972]; no inhibition by trehalose, trehalose diphosphate, fructose 6-phosphate, ribose 5-phosphate or 3-phosphoglyceraldehyde [Lapp 1972]; phosphate [Lapp 1972]; pyruvate (not) [Lapp 1972]; trehalose phosphate (at high concentrations) [Lapp 1972]; ADP (allosteric inhibitor; not) [Preiss 1978]; AMP (allosteric inhibitor; kinetics; not) [Preiss 1978]; phosphate (allosteric inhibitor; kinetics) [Preiss 1978]; phosphoenolpyruvate [Preiss 1978]; trehalose phosphate (feed-back inhibition) [Preiss 1978]
KM in Mycolicibacterium smegmatis: 0.6 mM for ATP (pH 8.0, 37°C) [Lapp 1972]; 0.8 mM for alpha-D-glucose 1-phosphate (pH 8.0, 37°C) [Lapp 1972]; kinetic study [Preiss 1978]; effect of activators on substrate kinetic parameters of bacterial enzymes [Preiss 1978]
Source tissue in Mycolicibacterium smegmatis: endosperm [Preiss 1978]; leaf [Preiss 1978]
pH optimum in Mycolicibacterium smegmatis: 8.5 [Lapp 1972, Preiss 1978]
pH range in Mycolicibacterium smegmatis: 7.2-9 (about half-maximal activity at pH 7.2 and about 90% of maximal activity at pH 9.0) [Lapp 1972]
Storage in Mycolicibacterium smegmatis: 0°C, partially purified, at least several weeks [Lapp 1972]; frozen, partially purified preparation, up to 2 weeks [Lapp 1972]
Purification in Mycolicibacterium smegmatis: partial [Lapp 1972]

References:
[Yung 1984] Yung, S.G.; Paule, M.; Beggs, R.; Greenberg, E.; Preiss, J. Biosynthesis of bacterial glycogen: characterization of adenosine diphosphate glucose synthetases from Enterobacter hafniae and Aeromonas hydrophila (1984), Arch. Microbiol., 138, 1-8.
[Iglesias 1991] Iglesias, A.A.; Kakefuda, G.; Preiss, J. Regulatiory and structural properties of the cyanobacterial ADPglucose pyrophophorylases (1991), Plant Physiol., 97, 1187-1195.
[Kakefuda 1992] Kakefuda, G.; Charng, Y.Y.; Iglesias, A.A.; McIntosh, L.; Preiss, J. Molecular cloning and sequencing of ADP-glucose pyrophosphorylase from Synechocystis PCC 6803 (1992), Plant Physiol., 99, 359-361.
[Lapp 1972] Lapp, D.; Elbein, A.D. Purification and properties of the adenosine diphosphate-glucose and uridine diphosphate-glucose pyrophosphorylases of Mycobacterium smegmatis: inhibition and activation of the adenosine diphosphate-glucose pyrophosphorylase (1972), J. Bacteriol., 112, 327-336.
[Yung 1982] Yung, S.G.; Preiss, J. Biosynthesis of bacterial glycogen: purification and structural and immunological properties of Rhodopseudomonas sphaeroides ADPglucose synthetase (1982), J. Bacteriol., 151, 742-749.
[Preiss 1982] Preiss, J.; Huebner, J.; Greenberg, E. Purification and structural properties of Rhodospirillum rubrum ADPglucose pyrophosphorylase (1982), Curr. Microbiol., 7, 257-262.
[Yung 1981] Yung, S.G.; Preiss, J. Biosynthesis of bacterial glycogen: purification and structural properties of Rhodospirillum tenue adenosine diphosphate glucose synthetase (1981), J. Bacteriol., 147, 101-109.
[Charng 1992] Charng, Y.Y.; Kakefuda, G.; Iglesias, A.A.; Buikema, W.J.; Preiss, J. Molecular cloning and expression of the gene encoding ADP-glucose pyrophosphorylase from the cyanobacterium Anabaena sp. strain PCC 7120 (1992), Plant Mol. Biol., 20, 37-47.
[Preiss 1978] Preiss, J. Regulation of adenosine diphosphate glucose pyrophosphorylase (1978), Adv. Enzymol. Relat. Areas Mol. Biol., 46, 317-381.
[Gomez-Casati 2000] Gomez-Casati, D.F.; Preiss, J.; Iglesias, A.A. Studies on the effect of temperature on the activity and stability of cyanobacterial ADP-glucose pyrophosphorylase (2000), Arch. Biochem. Biophys., 384, 319-326.
[Zabawinski 2001] Zabawinski, C.; Van Den Koornhuyse, N.; D'Hulst, C.; Schlichting, R.; Giersch, C.; Delrue, B.; Lacroix, J.M.; Preiss, J.; Ball, S. Starchless mutants of Chlamydomonas reinhardtii lack the small subunit of a heterotetrameric ADP-glucose pyrophosphorylase (2001), J. Bacteriol., 183, 1069-1077.
[Crevillen 2003] Crevillen, P.; Ballicora, M.A.; Merida, A.; Preiss, J.; Romero, J.M. The different large subunit isoforms of Arabidopsis thaliana ADP-glucose pyrophosphorylase confer distinct kinetic and regulatory properties to the heterotetrameric enzyme (2003), J. Biol. Chem., 278, 28508-28515.
[Salamone 2000] Salamone, P.R.; Greene, T.W.; Kavakli, I.H.; Okita, T.W. Isolation and characterization of a higher plant ADP-glucose pyrophosphorylase small subunit homotetramer (2000), FEBS Lett., 482, 113-118.
[Gomez Casati 2000] Gomez Casati, D.F.; Aon, M.A.; Iglesias, A.A. Kinetic and structural analysis of the ultrasensitive behaviour of cyanobacterial ADP-glucose pyrophosphorylase (2000), Biochem. J., 350, 139-147.
[Meyer 1999] Meyer, C.R.; Borra, M.; Igarashi, R.; Lin, Y.S.; Springsteel, M. Characterization of ADP-glucose pyrophosphorylase from Rhodobacter sphaeroides 2.4.1: evidence for the involvement of arginine in allosteric regulation (1999), Arch. Biochem. Biophys., 372, 179-188.
[Ko 1996] Ko, J.H.; Kim, C.H.; Lee, D.S.; Kim, Y.S. Purification and characterization of a thermostable ADP-glucose pyrophosphorylase from Thermus caldophilus GK-24 (1996), Biochem. J., 319, 977-983.
[Ballicora 2004] Ballicora, M.A.; Iglesias, A.A.; Preiss, J. ADP-glucose pyrophosphorylase: A regulatory enzyme for plant starch synthesis (2004), Photosynth. Res., 79, 1-24.
[Iglesias 2006] Iglesias, A.A.; Ballicora, M.A.; Sesma, J.I.; Preiss, J. Domain swapping between a cyanobacterial and a plant subunit ADP-glucose pyrophosphorylase (2006), Plant Cell Physiol., 47, 523-530.